Target: COL23A1
Organism: Homo sapiens
Identifier: Q86Y22
Protein name: Collagen alpha-1(XXIII) chain

Regulation collected from pathway and interaction resources:
1. AR (Androgen receptor) regulates transcription of COL23A1 [HTRIdb; PMID 20610535]
2. EGR1 (Early growth response protein 1) regulates transcription of COL23A1 [JASPAR, PAZAR, DoRothEA confidence C; PMID 20690147]

Intercellular roles and location: ecm, extracellular, intracellular, plasma membrane, transmembrane, transmembrane predicted